SynGO synapse annotation of Grik2
GO-CAM causal activity model. Organism: Mus musculus.
Rationale: Fig.4: "Figure 4: Mossy fibre kainate EPSC cannot be detected in GluR6-/- mice". Experimental description: "Generation of GluR6-deficient mice."

Annotated activities:
1. transmitter-gated monoatomic ion channel activity involved in regulation of postsynaptic membrane potential, enabled by Grik2 [PMID 9580260]
   occurs in: hippocampal mossy fiber to CA3 synapse [PMID 9580260]

Gene products: Grik2